A KEGG ortholog group

Functional classification
  KEGG Orthology (KO) > Brite Hierarchies > Protein families: genetic information processing > Ribosome
  Ribosome > Ribosomal proteins > Archaea > Large subunit
  Ribosomal proteins [br01610.html] > Ribosomal proteins in prokaryotes and eukaryotes

The ortholog described above: large subunit ribosomal protein LX
KEGG ortholog K02944
Symbol: RP-LX, rplX

Cross-references
  COG: COG2157

References
  Greber BJ et al. Cryo-EM structure of the archaeal 50S ribosomal subunit in complex with initiation factor 6 and implications for ribosome evolution. J Mol Biol 418:145-60 (2012) PMID:22306461
